Compound: Quassimarin
KEGG compound C08777

Properties
- Formula: C27H36O11
- Exact mass: 536.2258
- Mol weight: 536.5681

Classification
- Phytochemical compounds > Terpenoids > Triterpenoids (C30) > Dammarenes

Cross-references
- CAS: 59938-97-5
- PubChem: 10970
- ChEBI: 8691
- KNApSAcK: C00003725
- 3DMET: B02399
- NIKKAJI: J1.550.050F
